Propionyl-CoA carboxylase beta chain, mitochondrial (gene PCCB, UniProt P05166, HMDBP00258, locus 3q21-q22); also called PCCase subunit beta, Propanoyl-CoA:carbon dioxide ligase subunit beta

Organism: Homo sapiens
Type: enzyme
EC: 6.4.1.3
Location: Mitochondrion matrix
General function: Involved in ligase activity
Domains: Carboxyl_trans (PF01039)

Reactions:
reaction R01859 (experimental data)

Associated metabolites:
Biotin (PMID 17139284, 17016423, 15623830, 9311592, 14997352); Adenosine triphosphate; Methylmalonyl-CoA; Propionyl-CoA; ADP; Phosphate; S-Methylmalonyl-CoA; L-Valine (PMID 17139284, 17016423, 12409268); Hydrogen carbonate

Pathways:
2-Methyl-3-Hydroxybutryl CoA Dehydrogenase Deficiency (SMP00137); 3-Hydroxy-3-Methylglutaryl-CoA Lyase Deficiency (SMP00138); 3-hydroxyisobutyric acid dehydrogenase deficiency (SMP00521); 3-hydroxyisobutyric aciduria (SMP00522); 3-Methylcrotonyl Coa Carboxylase Deficiency Type I (SMP00237); 3-Methylglutaconic Aciduria Type I (SMP00139); 3-Methylglutaconic Aciduria Type III (SMP00140); 3-Methylglutaconic Aciduria Type IV (SMP00141); Beta-Ketothiolase Deficiency (SMP00173); Glyoxylate and dicarboxylate metabolism (map00630); Isobutyryl-coa dehydrogenase deficiency (SMP00523); Isovaleric acidemia (SMP00524); Isovaleric Aciduria (SMP00238); Malonic Aciduria (SMP00198); Malonyl-coa decarboxylase deficiency (SMP00502); Maple Syrup Urine Disease (SMP00199); Methylmalonate Semialdehyde Dehydrogenase Deficiency (SMP00384); Methylmalonic Aciduria (SMP00200); Methylmalonic Aciduria Due to Cobalamin-Related Disorders (SMP00201); Propanoate metabolism (map00640); Propanoate metabolism (map00640); propanoyl-CoA degradation; Propionic Acidemia (SMP00236); Threonine and 2-Oxobutanoate Degradation (SMP00452); Valine, leucine and isoleucine degradation (map00280); Valine, leucine and isoleucine degradation (map00280)

Gene Ontology:
Biological process: short-chain fatty acid catabolic process; fatty acid beta-oxidation
Cellular component: mitochondrial matrix
Function: catalytic activity; ligase activity
Molecular function: propionyl-CoA carboxylase activity; ATP binding

References:
PMID 15489334, PMID 8188292, PMID 8225321, PMID 9683601, PMID 3460076, PMID 2154743, PMID 8411997, PMID 10447268, PMID 10502773, PMID 11749052, PMID 12189489, PMID 12559849, PMID 15059621